ModelSEED model template for fungi. Each reaction is followed by the functional roles that bring it into a model.

2 NADPH + 2 H+ + Trinitrotoluene <=> H2O + 2 NADP + 4-Hydroxylamino-2,6-dinitrotoluene (rxn07804; gapfilling)
2 NADPH + 2 H+ + 4-Hydroxylamino-2,6-dinitrotoluene <=> H2O + 2 NADP + 2,4-Dihydroxylamino-6-nitrotoluene (rxn07805; conditional)
NADPH + H+ + 2,4-Dihydroxylamino-6-nitrotoluene <=> H2O + NADP + 4-Amino-2-hydroxylamino-6-nitrotoluene (rxn07806; conditional)
2 NADH + 2 H+ + Trinitrotoluene <=> H2O + 2 NAD + 4-Hydroxylamino-2,6-dinitrotoluene (rxn07807; gapfilling)
NADH + H+ + 4-Hydroxylamino-2,6-dinitrotoluene <=> H2O + NAD + 4-Amino-2,6-dinitrotoluene (rxn07808; conditional)
3 NADH + 3 H+ + 4-Amino-2,6-dinitrotoluene <=> 2 H2O + 3 NAD + 2,4-Diamino-6-nitrotoluene (rxn07836; conditional)
Acetyl-CoA + 2,4-Diamino-6-nitrotoluene <=> CoA + 4-Acetamido-2-amino-6-nitrotoluene (rxn07826; conditional)
2 NADH + 2 H+ + Trinitrotoluene <=> H2O + 2 NAD + 2-Hydroxylamino-4,6-dinitrotoluene (rxn07832; gapfilling)
NADH + H+ + 2-Hydroxylamino-4,6-dinitrotoluene <=> H2O + NAD + 2-Amino-4,6-dinitrotoluene (rxn07833; conditional)
3 NADH + 3 H+ + 2-Amino-4,6-dinitrotoluene <=> 2 H2O + 3 NAD + 2,6-Diamino-4-nitrotoluene (rxn07834; conditional)
NADPH + H+ + 4-Hydroxylamino-2,6-dinitrotoluene <=> H2O + NADP + 4-Amino-2,6-dinitrotoluene (rxn07809; conditional)
2 NADH + 2 H+ + 4-Amino-2,6-dinitrotoluene <=> H2O + 2 NAD + 4-Amino-2-hydroxylamino-6-nitrotoluene (rxn07837; conditional)
3 NADH + 3 H+ + 2-Amino-4,6-dinitrotoluene <=> 2 H2O + 3 NAD + 2,4-Diamino-6-nitrotoluene (rxn07835; conditional)
2,4-Dihydroxylamino-6-nitrotoluene <=> 4-Amino-6-hydroxylamino-3-methyl-2-nitrophenol (rxn07838; gapfilling)
O2 + 4 4-Hydroxylamino-2,6-dinitrotoluene <=> 4 H2O + 2 2,2',6,6'-Tetranitro-4,4'-azoxytoluene (rxn11690; gapfilling)
O2 + 2 4-Hydroxylamino-2,6-dinitrotoluene + 2 2-Hydroxylamino-4,6-dinitrotoluene <=> 4 H2O + 2 2,4',6,6'-Tetranitro-2',4-azoxytoluene (rxn11691; gapfilling)
O2 + 4 2-Hydroxylamino-4,6-dinitrotoluene <=> 4 H2O + 2 4,4',6,6'-Tetranitro-2,2'-azoxytoluene (rxn11692; gapfilling)

The pathway above is Nitrotoluene degradation.